Alx1 (MGI:MGI:104621)
Organism: Mus musculus
Type: Gene Ontology causal activity model

Annotated activities:
- Alx1 has DNA-binding transcription factor activity [PMID 9847249]
- Alx1 acts causally upstream of or within neural tube closure [PMID 8673125]
- Alx1 acts causally upstream of or within negative regulation of transcription by RNA polymerase II [GO_REF:0000008]
- Alx1 acts causally upstream of or within anterior/posterior pattern specification (occurs in hand) [PMID 9847249]
- Alx1 acts causally upstream of or within mesenchymal cell development (occurs in head mesenchyme; results in development of mesenchymal stem cell) [PMID 8673125]
- Alx1 acts causally upstream of or within embryonic limb morphogenesis [PMID 9847249]
- Alx1 acts causally upstream of or within roof of mouth development (results in development of secondary palate) [PMID 9847249]
- Alx1 acts causally upstream of or within anterior/posterior pattern specification (occurs in foot) [PMID 9847249]
- Alx1 acts causally upstream of or within embryonic skeletal system morphogenesis [PMID 9847249]
- Alx1 acts causally upstream of or within positive regulation of transcription by RNA polymerase II [PMID 9847249]
- Alx1 has protein binding; input Alx4 [PMID 9847249]
- Alx1 has sequence-specific DNA binding [PMID 9847249]
Other statements:
- Alx1 (part of transcription regulator complex) [PMID 9847249]